Mevalonate Pathway
Second-Hit, Postzygotic PMVK and MVD Mutations in Linear Porokeratosis. Lihi Atzmony, et al. JAMA Dermatol. 2019 May;155(5):548-555. PMC6506890, F4

The mevalonate pathway is an essential metabolic pathway that uses acetyl–Coenzyme A (CoA) to produce sterols and isoprenoid metabolites that are essential for a broad range of metabolic processes. Genes previously found to be involved in familial porokeratosis are in bold. Dashed arrows indicate multiple processes. tRNA refers to transfer RNA.aGenes in which second-hit postzygotic mutations were identified.

Text mining of the figure suggests these Homo sapiens genes: ACAT1, ACAT2, HMGCS1, HMGCS2, HMGCR, MVK, IDI1, IDI2, MT-TA, FDPS, GGPS1
